practolol
Type: synthetic organic, approved drug

Targets:
- β1-adrenoceptor [ADRB1] (antagonist; pKi 6.1-6.8; human; PMID 10079020, 15655528, 41485077)
- β2-adrenoceptor [ADRB2] (antagonist; pKi 5.0-5.2; human; PMID 10079020, 15655528, 41485077)
- β3-adrenoceptor [ADRB3] (antagonist; pKi 4.0; human; PMID 15655528)